# hsa-miR-1185-5p

Organism: Mus musculus
Source: miRTarBase
Content: experimentally tested microRNA to target interactions; genes are those of the organism named

Weak evidence from HITS-CLIP聽, PMID 24038734 (2):
- Ankrd69 (ankyrin repeat domain 69)
- Hmox1 (heme oxygenase 1)
